Reaction: beta-Lactam + H2O = Substituted beta-amino acid
Not balanced or not checked.
Compounds:
- beta-Lactam (MNXM726581; keggC:C01866)
- H2O (WATER; mnx:WATER), H2O, charge 0, SMILES [H]O[H]
- Substituted beta-amino acid (MNXM740673; keggC:C03806)

The same reaction in each source database:
- KEGG: beta-Lactam + H2O <=> Substituted beta-amino acid

Names: beta-lactamhydrolase; beta-lactamase
EC numbers: 3.5.2.6 (beta-lactamase)
Source identifiers: KEGG R03743
MetaNetX MNXR148328
